Pathway: thiamine diphosphate biosynthesis
Organism: Clostridium botulinum (strain 657 / Type Ba4)

Class: Cofactor biosynthesis

Member: Phosphomethylpyrimidine synthase, gene thiC (CLJ_B3165), UniProt C3L2Y4, EC 4.1.99.17
  5-amino-1-(5-phospho-beta-D-ribosyl)imidazole + S-adenosyl-L-methionine = 4-amino-2-methyl-5-(phosphooxymethyl)pyrimidine + CO + 5'-deoxyadenosine + formate + L-methionine + 3 H(+) [RHEA:24840]
  Cofactors: [4Fe-4S] cluster
  Function: Catalyzes the synthesis of the hydroxymethylpyrimidine phosphate (HMP-P) moiety of thiamine from aminoimidazole ribotide (AIR) in a radical S-adenosyl-L-methionine (SAM)-dependent reaction.
  Evidence for the pathway: by sequence model

Sub-pathway: 4-methyl-5-(2-phosphoethyl)-thiazole from 5-(2-hydroxyethyl)-4-methylthiazole
Step 1 of 1: Hydroxyethylthiazole kinase 1, gene thiM1 (CLJ_B0522), UniProt C3L062, EC 2.7.1.50
  5-(2-hydroxyethyl)-4-methylthiazole + ATP = 4-methyl-5-(2-phosphooxyethyl)-thiazole + ADP + H(+) [RHEA:24212]
  Cofactors: Mg(2+)
  Function: Catalyzes the phosphorylation of the hydroxyl group of 4-methyl-5-beta-hydroxyethylthiazole (THZ).
  Evidence for the pathway: by sequence model
Step 1 of 1: Hydroxyethylthiazole kinase 2, gene thiM2 (CLJ_B2463), UniProt C3KZ28, EC 2.7.1.50
  5-(2-hydroxyethyl)-4-methylthiazole + ATP = 4-methyl-5-(2-phosphooxyethyl)-thiazole + ADP + H(+) [RHEA:24212]
  Cofactors: Mg(2+)
  Function: Catalyzes the phosphorylation of the hydroxyl group of 4-methyl-5-beta-hydroxyethylthiazole (THZ).
  Evidence for the pathway: by sequence model

Sub-pathway: thiamine phosphate from 4-amino-2-methyl-5-diphosphomethylpyrimidine and 4-methyl-5-(2-phosphoethyl)-thiazole
Step 1 of 1: Thiamine-phosphate synthase, gene thiE (CLJ_B0521), UniProt C3L061, EC 2.5.1.3
  2-[(2R,5Z)-2-carboxy-4-methylthiazol-5(2H)-ylidene]ethyl phosphate + 4-amino-2-methyl-5-(diphosphooxymethyl)pyrimidine + 2 H(+) = thiamine phosphate + CO2 + diphosphate [RHEA:47844]
  2-(2-carboxy-4-methylthiazol-5-yl)ethyl phosphate + 4-amino-2-methyl-5-(diphosphooxymethyl)pyrimidine + 2 H(+) = thiamine phosphate + CO2 + diphosphate [RHEA:47848]
  4-methyl-5-(2-phosphooxyethyl)-thiazole + 4-amino-2-methyl-5-(diphosphooxymethyl)pyrimidine + H(+) = thiamine phosphate + diphosphate [RHEA:22328]
  Cofactors: Mg(2+)
  Evidence for the pathway: by sequence model
